Receptor: PK2-R2
Organism: Drosophila melanogaster

Ligands in cell-cell communication lists:
Capa (Cardio acceleratory peptide 2b): listed by FlyPhoneDB, FlyPhoneDB2; other; high rank; annotation
ETH: listed by FlyPhoneDB, FlyPhoneDB2; other; high rank; annotation
Hug (Protein hugin): listed by FlyPhoneDB, FlyPhoneDB2; other; high rank; annotation